NAD(+) biosynthesis in Ruegeria pomeroyi (strain ATCC 700808 / DSM 15171 / DSS-3) (Silicibacter pomeroyi)

Class: Cofactor biosynthesis

Sub-pathway: deamido-NAD(+) from nicotinate D-ribonucleotide
Step 1 of 1: Probable nicotinate-nucleotide adenylyltransferase, gene nadD (SPO0449), UniProt Q5LW93, EC 2.7.7.18
  nicotinate beta-D-ribonucleotide + ATP + H(+) = deamido-NAD(+) + diphosphate [RHEA:22860]
  Evidence for the pathway: by sequence model

Sub-pathway: iminoaspartate from L-aspartate (dehydrogenase route)
Step 1 of 1: L-aspartate dehydrogenase, gene nadX (SPO2880), UniProt Q5LPG8, EC 1.4.1.21
  L-aspartate + NADP(+) + H2O = oxaloacetate + NH4(+) + NADPH + H(+) [RHEA:11784]
  L-aspartate + NAD(+) + H2O = oxaloacetate + NH4(+) + NADH + H(+) [RHEA:11788]
  Evidence for the pathway: by sequence model

Sub-pathway: quinolinate from L-kynurenine
Step 3 of 3: 3-hydroxyanthranilate 3,4-dioxygenase, gene nbaC (SPO1774), UniProt Q5LSJ4, EC 1.13.11.6
  3-hydroxyanthranilate + O2 = (2Z,4Z)-2-amino-3-carboxymuconate 6-semialdehyde [RHEA:17953]
  Cofactors: Fe(2+)
  Evidence for the pathway: by sequence model
